S-(hydroxymethyl)glutathione synthase (EC 4.4.1.22): catalytic mechanism

Glutathione-dependent formaldehyde-activating enzyme (Gfa) is a carbon-sulphur lyase enzyme that catalyses the first step of a pathway that metabolises toxic formaldehyde to yield formate as a product. Gfa catalyses the condensation of formaledhyde and glutathione to form an adduct, S-hydroxymethylglutathione.
Reference protein: Glutathione-dependent formaldehyde-activating enzyme, gfa (Q51669) of Paracoccus denitrificans
Reaction: glutathionate(1-) (CHEBI:57925) + formaldehyde (CHEBI:16842) => S-(hydroxymethyl)glutathione(1-) (CHEBI:58758)

Catalytic residues:
- Cys52 (Cys54 in PDB 1xa8 chain A, CATH 3.90.1590.10): metal ligand
- Cys57 (Cys59 in PDB 1xa8 chain A, CATH 3.90.1590.10): metal ligand
- Cys54 (Cys56 in PDB 1xa8 chain A, CATH 3.90.1590.10): metal ligand, nucleofuge, nucleophile

Mechanism proposal 1 (rating 2 of 3): Catalysis uses a zinc redox switch mechanism, in which a zinc molecule moves in a ping-pong fashion between its coordination state and its dislocated state. Formation of a disulphide bond between a glutathione molecule in its oxidised form (GSSG) and a zinc-coordinating thiol (Cys56) releases zinc into its dislocated state. In its dislocated state, zinc exerts its actual catalytic function by activating the coordinated formaldehyde and glutathione (GSH) for nucleophilic addition. The proposed mechanism involves the GSSG reacting with Cys56, resulting in the formation of a disulphide-bonded Gfa-glutathione intermediate and the displacement of zinc. The zinc-glutathione complex acts as a formaldehyde scavenger. In this complex, the carbonyl bond of the formaldehyde and the sulfinyl bond of GSH are polarised by zinc and activated for the final nucleophilic addition to form S-hydroxymethylglutathione, relocate zinc into the catalytic site and regenerate GSSG.
Step 1. In the initial state Gfa exists in the presence of both oxidized and reduced glutathione, with the zinc being coordinated to the three cys residues in a trigonal planar conformation. Cys56 forms a disulphide bond with glutathione by performing a nucleophilic attack on the oxidized form. This results in the zinc being dislocated from the cys residues.
Step 2. The zinc is now coordinated to three glutathiones, a ligand thought to be either water or histidine, and the formaldehyde. The zinc polarizes the thiol group of one of the reduced glutathiones as well as the formaldehyde. This facillitates the nucelophilic attack of the thiol onto the formaldehyde carbonyl. Forming the product. The other reduced glutathione forms a disulphide bond with the Cys56 bound glutathione restoring the enzyme to the state seen in step one.
Chemical components: bimolecular nucleophilic addition, enzyme-substrate complex formation, intermediate terminated, native state of cofactor regenerated, overall product formed, bimolecular nucleophilic substitution, enzyme-substrate complex cleavage, proton transfer, coordination, decoordination from a metal ion, overall reactant used, intermediate formation, native state of enzyme regenerated
References: (PMID:11741920); (PMID:15548539); (PMID:26675168)
